One subsystem of iUMNK88_1353, a genome-scale metabolic model of Escherichia coli UMNK88: 1 reaction and 1 gene.

reaction | equation | compartment | EC | gene rule | PMID
Deoxyadenylate kinase | ATP + DAMP <=> ADP + DADP | cytosol | 2.7.4.11, 2.7.4.13, 2.7.4.3 | UMNK88_527 | -

Subsystem: purine metabolism